NPP1 (SGD:S000000621)
Organism: Saccharomyces cerevisiae S288C
Type: Gene Ontology causal activity model

Annotated activities:
- NPP1 acts in cellular response to phosphate starvation [mutant phenotype: PMID 16278456]
- NPP1 acts in nucleoside triphosphate metabolic process [mutant phenotype: PMID 16278456]
- NPP1 has nucleoside triphosphate diphosphatase activity [genetic interaction: PMID 16278456]
- NPP1 has ribonucleoside triphosphate phosphatase activity [genetic interaction: PMID 16278456]
- NPP1 has zinc ion binding [automatically integrated combinatorial: PMID 30358795]
Other statements:
- NPP1 has no recorded location [no data found: GO_REF:0000015]